Aromatic Amin Catabolism (SEED subsystem)

Functional roles, each with the reactions it catalyses.

Monoamine oxidase (1.4.3.4)
  H2O + O2 + Tyramine => NH3 + H2O2 + 4-Hydroxyphenylacetaldehyde (rxn01715)
  H2O + O2 + Aminoacetone => NH3 + H2O2 + 2-Oxopropanal (rxn01833)
Amiloride-sensitive amine oxidase [copper-containing] precursor (EC 1.4.3.21)
  H2O + O2 + Aminoacetone => NH3 + H2O2 + 2-Oxopropanal (rxn01833)
Phenylacetaldehyde dehydrogenase (EC 1.2.1.39)
  H2O + NAD + alpha-Tolualdehyde <=> NADH + H+ + PACT (rxn01840)
4-hydroxyphenylacetate 3-monooxygenase (EC 1.14.13.3)
  NADH + O2 + H+ + 4-Hydroxyphenylacetate => H2O + NAD + Homoprotocatechuate (rxn01945)
  NADH + O2 + H+ + 3-Hydroxyphenylacetate => H2O + NAD + Homoprotocatechuate (rxn02363)
3,4-dihydroxyphenylacetate 2,3-dioxygenase (EC 1.13.11.15)
  O2 + Homoprotocatechuate => H+ + 5-Carboxymethyl-2-hydroxymuconic semialdehyde (rxn02366)

Class: Metabolism of Aromatic Compounds